Pathway: L-arginine biosynthesis
Organism: Aeromonas hydrophila subsp. hydrophila (strain ATCC 7966 / DSM 30187 / BCRC 13018 / CCUG 14551 / JCM 1027 / KCTC 2358 / NCIMB 9240 / NCTC 8049)

Class: Amino-acid biosynthesis

Regulator: Arginine repressor, gene argR (AHA_0654), UniProt A0KG11
  Location: Cytoplasm
  Function: Regulates arginine biosynthesis genes.

Sub-pathway: L-arginine from L-ornithine and carbamoyl phosphate
Step 1 of 3: Ornithine carbamoyltransferase, gene argF (AHA_4091), UniProt A0KQG4, EC 2.1.3.3
  carbamoyl phosphate + L-ornithine = L-citrulline + phosphate + H(+) [RHEA:19513]
  Location: Cytoplasm
  Evidence for the pathway: by sequence model
Step 2 of 3: Argininosuccinate synthase, gene argG (AHA_0596), UniProt A0KFV3, EC 6.3.4.5
  L-citrulline + L-aspartate + ATP = 2-(N(omega)-L-arginino)succinate + AMP + diphosphate + H(+) [RHEA:10932]
  Location: Cytoplasm
  Evidence for the pathway: by sequence model
Step 3 of 3: Argininosuccinate lyase, gene argH (AHA_0597), UniProt A0KFV4, EC 4.3.2.1
  2-(N(omega)-L-arginino)succinate = fumarate + L-arginine [RHEA:24020]
  Location: Cytoplasm
  Evidence for the pathway: by sequence model

Sub-pathway: N(2)-acetyl-L-ornithine from L-glutamate
Step 1 of 4: Amino-acid acetyltransferase, gene argA (AHA_2569), UniProt A0KLC8, EC 2.3.1.1
  L-glutamate + acetyl-CoA = N-acetyl-L-glutamate + CoA + H(+) [RHEA:24292]
  Location: Cytoplasm
  Evidence for the pathway: by sequence model
Step 2 of 4: Acetylglutamate kinase, gene argB (AHA_0594), UniProt A0KFV1, EC 2.7.2.8
  N-acetyl-L-glutamate + ATP = N-acetyl-L-glutamyl 5-phosphate + ADP [RHEA:14629]
  Location: Cytoplasm
  Function: Catalyzes the ATP-dependent phosphorylation of N-acetyl-L-glutamate.
  Evidence for the pathway: by sequence model
Step 3 of 4: N-acetyl-gamma-glutamyl-phosphate reductase, gene argC (AHA_0593), UniProt A0KFV0, EC 1.2.1.38
  N-acetyl-L-glutamate 5-semialdehyde + phosphate + NADP(+) = N-acetyl-L-glutamyl 5-phosphate + NADPH + H(+) [RHEA:21588]
  Location: Cytoplasm
  Function: Catalyzes the NADPH-dependent reduction of N-acetyl-5-glutamyl phosphate to yield N-acetyl-L-glutamate 5-semialdehyde.
  Evidence for the pathway: by sequence model
